SEED subsystem: One-carbon metabolism by tetrahydropterines

C1 metabolism is a key regulatory factor of catabolic and anabolic pathways. it provides a controlled flux through the C1 pool. It encompasses the transfer of C1 compounds and their reduction and oxidation.THF carries C1 units at the oxidation levels of formate( as 5-, or 10-formyl-THF,5,10-methenyl- or 5-formamino-THF), formaldehyde (as 5,10-methylene-THF) and methanol (as 5-methyl-THF).

Overview:

The origin of the C1 units entering at the various levels are:
1:formyl-THF:formate (Formate-THFligase)
2:5-formimino-THF: degradation products of histidine (glutamate formamino transferase) and xanthine .Formamino-THF cyclodeaminase is ina related pathway
3:5,10-methylene-THF: serine, betaine degradation products.
C1 units are provided by:
1:10-formyl-THF: for purine and N-formylmethionyl-tRNA formation
3:5,10-methylene-THF: for biosyntheses of thymidine-5'P, coenzymeA and serine
2:5-methyl-THF: for methionine biosynthesis.
The revirsible interconversions of C1 compounds take place by formate-THF ligase, methenyl-TNF cyclohydrolase and methylene-THF dehydrogenase. In anymals they are combined intyo a trifunctional enzyme. In bacteria several different combinations of encoding of these functin are noticed.

Good overview on methylotrophs: http://www.pubmedcentral.gov/articlerender.fcgi?tool=pmcentrez&artid=154073.
http://jb.asm.org/cgi/content/full/184/6/1750?view=long&pmid=11872727
http://www.pubmedcentral.gov/pagerender.fcgi?artid=246091&pageindex=2#page
http://jb.asm.org/cgi/content/full/187/4/1523#F1
Pseudomonas C1-assimilation via glyoxylate cycle:http://www.pubmedcentral.gov/pagerender.fcgi?artid=246141&pageindex=5

Serine hydroxymethyltransferase (GlyA)(look in 'Serine-glyoxylate cycle' SS ) is a traditional enzyme found in most known organisms, where it functions in supplying C1 units in the form of methylene-THF for biosynthetic pathways, for instance, purine biosynthesis. It may play role of Threonine aldolase (see 'Threonine degradation' SS) in some organisms.

Variant code: the most conservative patterns of functions involved in one-carbone metabolism by tetrahydropterines.
3,6-one or two stages of methanogenesis (or methylen degradation in case of Burkholderia) pathway are present.
Presence of FTCL: biosynthesis of 5,10-methenyl-THF de-Novo




ScenarioInput CompoundsOutput CompoundsPaint on MapStatus in 240292.3



One carbon pool by folate (link to KEGG)Reactions not in Maps 
ReactionReactantsProductsIn ScenariosIn Organism